Transcription factor: SUGP1 (SURP and G-patch domain containing 1)
Species: Homo sapiens
Database: TRRUST v2
Content: regulatory links found by sentence-based text mining and checked by hand

Activated targets (1):
- IL1B (interleukin 1 beta): PMID 9878621
